CNTN2 mutation
KEGG variant 6900v1, Homo sapiens
Type: Loss of function
Gene: CNTN2  contactin 2

## Variations
  mutations; OmimVar: 190197

## Networks
  IgSF CAM signaling (nt06546)

## Diseases
  Familial adult myoclonic epilepsy (H02213)

## References
  Chen W et al. Case Report: A Case of Epileptic Disorder Associated With a Novel CNTN2 Frameshift Variant in Homozygosity due to Maternal Uniparental Disomy. Front Genet 12:743833 (2021) doi:10.3389/fgene.2021.743833
